Btg4 (MGI:MGI:1860140)
Organism: Mus musculus
Type: Gene Ontology causal activity model

Annotated activities:
- Btg4 has mRNA 3'-UTR binding [PMID 32558204]
- Btg4 acts causally upstream of or within negative regulation of mitotic cell cycle [PMID 10995567]
- Btg4 acts causally upstream of or within maternal-to-zygotic transition of gene expression [PMID 32558204]
- Btg4 has protein binding; input Btrc [PMID 32558204]
- Btg4 has protein binding; input Pabpn1l [PMID 32558204]